putrescine biosynthesis I
Source: HumanCyc, through Pathway Commons. Organism: Homo sapiens.
Genes (2): AGMAT, AZIN2
Small molecules (4): 1,4-butanediammonium; L-argininium(1+); agmatinium(2+); urea
Pathway Commons derived these pairs by rule from the database's reactions. Any PMIDs belong to those reactions, and may not test the pair.

Binary relations derived from the pathway's reactions:
AZIN2 catalyses a step that precedes the step catalysed by AGMAT [PMID 11804860, 11914032, 14738999, 14752610, 15028567, 15465778].
L-argininium(1+) is consumed under control of AZIN2 [PMID 14738999, 14752610].
agmatinium(2+) is consumed under control of AGMAT [PMID 11804860, 11914032, 15028567, 15465778].
L-argininium(1+) is used to produce agmatinium(2+) [PMID 14738999, 14752610].
agmatinium(2+) is used to produce 1,4-butanediammonium, urea [PMID 11804860, 11914032, 15028567, 15465778].
AGMAT controls production of 1,4-butanediammonium, urea [PMID 11804860, 11914032, 15028567, 15465778].
AZIN2 controls production of agmatinium(2+) [PMID 14738999, 14752610].